MNXR179310: CARNRACE-RXN

Reaction: (S)-carnitine (MNXM1105736) = carnitine (MNXM731667)
Mass and charge balanced.

The same reaction in each source database:
- ModelSEED rxn30628 (CARNRACE-RXN; reac_225): D-Carnitine = Carnitine
